isocitrate epimerase
Rhea reaction RHEA:10820

Enzyme classification: EC 5.1.2.6, isocitrate epimerase
Equation: D-threo-isocitrate = D-erythro-isocitrate
Left side:
- D-threo-isocitrate [D-threo-isocitrate(3−)]: CHEBI:15562; formula C6H5O7, charge -3; SMILES O=C([O-])C[C@H](C(=O)[O-])[C@@H](O)C(=O)[O-]
Right side:
- D-erythro-isocitrate [D-erythro-isocitrate(3−)]: CHEBI:15563; formula C6H5O7, charge -3; SMILES O=C([O-])C[C@H](C(=O)[O-])[C@H](O)C(=O)[O-]
Reaction SMILES (left to right): O=C([O-])C[C@H](C(=O)[O-])[C@@H](O)C(=O)[O-]>>O=C([O-])C[C@H](C(=O)[O-])[C@H](O)C(=O)[O-]
Status: approved, chemically balanced.
Gene Ontology function: GO:0047755 isocitrate epimerase activity
Cross-references: MetaCyc ISOCITRATE-EPIMERASE-RXN; KEGG R02318
Comment: Published in: Hoshiko, S., Kunimoto, Y., Arima, K. and Beppu, T. Mechanism of L-alloisocitric acid fermentation: isocitrate epimerase activity in the cell-free-extract of Penicillium purpurogenum. Agric. Biol. Chem. 46 (1982) 143–151.
